GIPC3 (Homo sapiens): relations recorded in Comparative Toxicogenomics Database

GIPC3 is affected by BKM120 [PMID 36139627]; N(alpha)-methyl-L-tryptophan [PMID 31054353]; N-methyl-4-phenylpyridinium [PMID 24810058]; S-(1,2-dichlorovinyl)-L-cysteine [PMID 35811015]; benzo[a]pyrene [PMID 27901495]; bis(2-ethylhexyl) phthalate [PMID 31163220]; doxorubicin [PMID 29803840]; ethylparaben [PMID 37690743]; gallic acid [PMID 34408198]; lipopolysaccharide [PMID 35811015]; sotorasib [PMID 36139627]; sulforaphane [PMID 31838189]; trametinib [PMID 36139627].